Organism: Homo sapiens
Source: HTRIdb
Content: experimentally verified transcription factor binding to human genes, grouped by technique and paper

Electrophoretic Mobility Shift Assay, PMID 12065766 (1):
- UGT2B17 (UDP glucuronosyltransferase family 2 member B17)

Transcription factor: PBX2 (PBX homeobox 2)
